Text mining of the figure suggests these Homo sapiens genes: PITX2, ENPEP, KCNN3, ZHX3, WNT11, CAT, SOD2, INA, ZFHX3

Caption: Observe that Pitx2 insufficiency leads deregulation of Zfhx3 and Wnt signaling, which subsequently leads to microRNA and ROS signaling deregulation and thus ion channel impairment. In HTD but not in HTN, Pitx2>Wnt>ROS signaling is also impaired. Furthermore, in vitro gain- and loss-of-function analyses (brown arrows) further support a complex retroactive gene regulatory network.
Paper: Hyperthyroidism, but not hypertension, impairs PITX2 expression leading to Wnt-microRNA-ion channel remodeling. Estefanía Lozano-Velasco, et al. PLoS One. 2017;12(12):e0188473. PMC5711019, F9
Pathway figure: Hyperthyroidism, but not hypertension, impairs PITX2 expression leading to Wnt-microRNA-ion channel remodeling
